Organism: Homo sapiens

Regulation collected from pathway and interaction resources:
- E2F4 (Transcription factor E2F4) regulates transcription of [this gene product] [HTRIdb; PMID 17531812]

Intercellular roles and location: intracellular, receptor, transmembrane

Target: SLC35E2A
Identifier: P0CK97
Protein name: Solute carrier family 35 member E2A